MNXR200101: phospholipase A2

Reaction: (5Z,8Z,11Z,14Z)-eicosatetraenoate + a glycerolipid = (5Z,8Z,11Z,14Z)-eicosatetraenoyl-containing glycerolipid + H2O
Not balanced or not checked.
Compounds:
- (5Z,8Z,11Z,14Z)-eicosatetraenoate (MNXM1107770; chebi:32395), C20H31O2, charge -1, SMILES CCCCC/C=C\C/C=C\C/C=C\C/C=C\CCCC(=O)[O-]
- a glycerolipid (MNXM55310; metacycM:Glycerolipids), H4*, charge 0, SMILES [H][*]([H])([H])[H]
- (5Z,8Z,11Z,14Z)-eicosatetraenoyl-containing glycerolipid (MNXM42488; chebi:90077), C20H31O*, charge 0, SMILES [*]C(=O)CCC/C=C\C/C=C\C/C=C\C/C=C\CCCCC
- H2O (WATER; mnx:WATER), H2O, charge 0, SMILES [H]O[H]
EC numbers: 3.1.1.4 (phospholipase A2)

The same reaction in each source database:
- MetaCyc RXN-23520: a [glycerolipid]-arachidonate + H2O => arachidonate + a glycerolipid + H+
